Stox2 (MGI:MGI:1918319)
GO-CAM causal activity model. Organism: Mus musculus.

Annotated activities:
- Stox2 acts causally upstream of or within response to bacterium [PMID 23012479]